RHEA:47348: a butanoate ester + H2O = an aliphatic alcohol + butanoate + H(+)

Participants:
- a butanoate ester [butyrate ester]: CHEBI:50477; formula C4H7O2R, charge 0; SMILES *OC(=O)CCC
- H2O [water]: CHEBI:15377; formula H2O, charge 0; SMILES O
- an aliphatic alcohol [aliphatic alcohol]: CHEBI:2571; formula HOR, charge 0; SMILES *O
- butanoate [butyrate]: CHEBI:17968; formula C4H7O2, charge -1; SMILES CCCC(=O)[O-]
- H(+) [hydron]: CHEBI:15378; formula H, charge 1; SMILES [H+]
Reaction SMILES (left to right): *OC(=O)CCC.[H]O[H]>>*O.CCCC(=O)[O-].[H+]
Status: approved, chemically balanced.
Gene Ontology function: GO:0106435 carboxylesterase activity
Specific form of: a fatty acid ester + H2O = an aliphatic alcohol + a fatty acid + H(+) (RHEA:59388)

Enzymes curated in Swiss-Prot (46 proteins, 20 organisms):
- Arabidopsis thaliana (Mouse-ear cress): At3g26430, GDSL esterase/lipase At3g26430 (Q9LIN2; physiological direction left-to-right; experimental; PMID:23430565)
- Corynebacterium glutamicum (strain ATCC 13032 / DSM 20300 / JCM 1318 / BCRC 11384 / CCUG 27702 / LMG 3730 / NBRC 12168 / NCIMB 10025 / NRRL B-2784 / 534): Cgl2873, Carboxylesterase Culp6 homolog (Q8NLR5; experimental; PMID:20656688)
- Escherichia coli (strain K12): tesA, Thioesterase 1/protease 1/lysophospholipase L1 (P0ADA1; experimental; PMID:16515533, PMID:9070299)
- Homo sapiens (Human): ABHD2, Monoacylglycerol lipase ABHD2 (P08910; physiological direction left-to-right; experimental; PMID:27247428); CEL, Bile salt-activated lipase (P19835; physiological direction left-to-right; by similarity)
- Kineococcus radiotolerans (strain ATCC BAA-149 / DSM 14245 / SRS30216): cut, Cutinase (A6WFI5; physiological direction left-to-right; experimental; PMID:34705546)
- Mycobacterium tuberculosis (strain ATCC 25618 / H37Rv): Rv0045c, Esterase Rv0045c (I6XU97; experimental; PMID:25354081); lipY, Triacylglycerol lipase (I6Y2J4; experimental; PMID:26398213); TB22.2, Esterase Rv3036c (I6YF08; experimental; PMID:25224799); lipV, Lipase LipV (L0TC47; experimental; PMID:24234750); PE16, Esterase PE16 (L7N697; experimental; PMID:23383323); cut4, Phospholipase Culp4 (O06319; physiological direction left-to-right; experimental; PMID:19225166, PMID:20103719); lipJ, Bifunctional lipase/adenylate cyclase LipJ (O07732; experimental; PMID:33960821); Rv1075c, GDSL-like esterase Rv1075c (O53423; experimental; PMID:31001637); lipU, Esterase LipU (O53424; experimental; PMID:28164792, PMID:28327423); cut6, Carboxylesterase/lipase Culp6 (O53581; physiological direction left-to-right; experimental; PMID:19225166, PMID:20656688); lipI, Esterase LipI (P71668; experimental; PMID:27154903); lipL, Esterase/beta-lactamase LipL (P71778; experimental; PMID:26398213, PMID:26672466); lipN, Carboxylic ester hydrolase LipN (P95125; experimental; PMID:26212120); lipC, Esterase LipC (P96402; experimental; PMID:22038913); PPE63, Esterase PPE63 (P9WHX5; experimental; PMID:37156406); nlhH, Carboxylesterase NlhH (P9WK87; physiological direction left-to-right; experimental; PMID:15373841); Rv1288, Esterase Rv1288 (P9WM39; experimental; PMID:30560095); cut7, Carboxylesterase Culp1 (P9WP43; physiological direction left-to-right; experimental; PMID:16716602, PMID:19225166, PMID:20103719); PE11, Esterase PE11 (Q79FR5; experimental; PMID:26902658)
- Mycolicibacterium smegmatis (strain ATCC 700084 / mc(2)155) (Mycobacterium smegmatis): MSMEG_6394, Carboxylesterase Culp6 homolog (A0R619; experimental; PMID:20656688)
- Pseudideonella sakaiensis (Ideonella sakaiensis): ISF6_4831, Poly(ethylene terephthalate) hydrolase (A0A0K8P6T7; experimental; PMID:26965627, PMID:30502092)
- Rattus norvegicus (Rat): Cel, Bile salt-activated lipase (P07882; physiological direction left-to-right; experimental; PMID:1999399, PMID:2211595)
- Thermobifida alba (Thermomonospora alba): est1, Cutinase est1 (D4Q9N1; physiological direction left-to-right; experimental; PMID:25910960); est2, Cutinase est2 (F7IX06; physiological direction left-to-right; experimental; PMID:20393707, PMID:22183084, PMID:25910960, PMID:33387709)
- Thermobifida cellulosilytica: cut1, Cutinase 1 (E9LVH8; physiological direction left-to-right; experimental; PMID:23592055, PMID:23718548); cut2, Cutinase 2 (E9LVH9; physiological direction left-to-right; experimental; PMID:23592055)
- Thermobifida fusca (Thermomonospora fusca): cut_1, Cutinase cut1 (G8GER6; physiological direction left-to-right; experimental; PMID:23604968, PMID:25545638); cut2, Cutinase cut2 (Q6A0I4; physiological direction left-to-right; experimental; PMID:15638529, PMID:23604968, PMID:24728714, PMID:25545638, PMID:31690819)
- Thermobifida fusca (strain YX): TfH, Cutinase (Q47RJ6; physiological direction left-to-right; experimental; PMID:18658138, PMID:20729325, PMID:21594592, PMID:21751386, PMID:23603671, PMID:25545638); Tfu_0882, Cutinase (Q47RJ7; physiological direction left-to-right; experimental; PMID:18658138, PMID:25545638)
- Unknown prokaryotic organism: Leaf-branch compost cutinase (G9BY57; experimental; PMID:22194294, PMID:24593046)
- Bos taurus (Bovine): CEL, Bile salt-activated lipase (P30122; physiological direction left-to-right; by similarity); ABHD2, Monoacylglycerol lipase ABHD2 (Q5EA42; physiological direction left-to-right; by similarity)
- Danio rerio (Zebrafish) (Brachydanio rerio): abhd2b, Monoacylglycerol lipase ABHD2 (Q05AK6; physiological direction left-to-right; by similarity); abhd2a, Monoacylglycerol lipase ABHD2 (Q802V6; physiological direction left-to-right; by similarity)
- Escherichia coli O6:H1 (strain CFT073 / ATCC 700928 / UPEC): tesA, Thioesterase 1/protease 1/lysophospholipase L1 (P0ADA2; by similarity)
- Macaca fascicularis (Crab-eating macaque) (Cynomolgus monkey): ABHD2, Monoacylglycerol lipase ABHD2 (Q4R2Y9; physiological direction left-to-right; by similarity)
- Mus musculus (Mouse): Cel, Bile salt-activated lipase (Q64285; physiological direction left-to-right; by similarity); Abhd2, Monoacylglycerol lipase ABHD2 (Q9QXM0; physiological direction left-to-right; by similarity)
- Mycobacterium tuberculosis (strain CDC 1551 / Oshkosh): PPE63, Esterase PPE63 (P9WHX4; by similarity)

Literature: PMID:15373841, PMID:28164792, PMID:29223148, PMID:27154903, PMID:16515533, PMID:26212120, PMID:26398213, PMID:23383323, PMID:9070299, PMID:27247428, PMID:20957207, PMID:20103719, PMID:25224799, PMID:24234750, PMID:29491250, PMID:23430565
